Data on one enzyme class from the literature (BRENDA) (part 10 of 10)

Enzyme: EC 2.7.12.2: mitogen-activated protein kinase kinase.
Names used:
- MAPKK4; Populus trichocarpa [Yang 2017]
- MAPKKK5; Homo sapiens [Ichijo 1997]
- MEK; Mus musculus, Homo sapiens, Rattus norvegicus, Verticillium dahliae, Zea mays [Crews 1992b, Jia 2005, Gil 2003, Calipel 2003, Atwal 2003, Karim 2006, Kojima 2007, Kang 2008, Xia 2008, Grund 2008, Maharjan 2010, Yari 2015, Chapman 2011, Tian 2016, Cai 2014]
- MEK 1; Homo sapiens [Wallace 2006]
- MEK 2; Homo sapiens [Wallace 2006]
- MEK kinase 1; Rattus norvegicus [Xu 1996]
- MEK kinase 2; Homo sapiens [Cheng 2000]
- MEK-1; Rattus norvegicus [Lee 2006]
- MEK-2; Caenorhabditis elegans, Rattus norvegicus [Wu 1995, Lee 2006]
- MEK/ERK; Mus musculus [Hsu 2007]
- MEK1; eukaryota, Rattus norvegicus, Cricetulus griseus, Saccharomyces cerevisiae, Mesocricetus auratus, Mus musculus, Homo sapiens, Dunaliella salina [Hunter 1995, Otsu 1993, Pages 1994, Zhu 2000, Liang 2006, Tan 2004, Hsu 2007, Ross 2007, Spicer 2007, Feinstein 2007, Chen 2008, Kang 2008, Zheng 2012, Borthakur 2016, Jo 2011, Ripple 2013, Tang 2020]
- MEK1/2; Rattus norvegicus, Homo sapiens [Chen 2008, Chapman 2011]
- MEK2; eukaryota, Mus musculus, Gallus gallus, Rattus norvegicus, Mesocricetus auratus, Homo sapiens, Sus scrofa [Hunter 1995, Brott 1993, Wang 1997, Liang 2006, Tan 2004, Spicer 2007, Feinstein 2007, Borthakur 2016, Ripple 2013, Wang 2016a]
- MEK4,; Homo sapiens [Geng 2015]
- MEK5; Homo sapiens, Rattus norvegicus [Zhou 1995, English 1995]
- MEKK 2; Mus musculus [Blank 1996]
- MEKK-1; Homo sapiens [Mokhtari 2008]
- MEKK1; Homo sapiens [Michael 2006]
- MEKK3; Homo sapiens [Ellinger-Ziegelbauer 1997]
- mitogen activated kinase kinase; Homo sapiens [Yari 2015]
- mitogen activated protein kinase kinase; Trypanosoma brucei brucei, Oryza sativa Indica Group [Jensen 2011, Wankhede 2013]
- mitogen activated protein kinase kinase 6; Salmo salar, Oryza sativa Indica Group [Hansen 2008, Kumar 2014, Kumar 2013]
- mitogen-activated protein kinase kinase; Rattus norvegicus, Homo sapiens, Mus musculus, Verticillium dahliae, Botrytis cinerea, Zea mays, Cryphonectria parasitica [Atwal 2003, Kojima 2007, Lee 2006, Spicer 2007, Tian 2016, Yan 2010, Cai 2014, Moretti 2014]
- mitogen-activated protein kinase kinase 1; Rattus norvegicus, Homo sapiens [Liang 2006, Wallace 2006, Feinstein 2007, Borthakur 2016, Jo 2011]
- mitogen-activated protein kinase kinase 2; Rattus norvegicus, Homo sapiens, Mesocricetus auratus, Sus scrofa [Liang 2006, Wallace 2006, Tan 2004, Borthakur 2016, Wang 2016a]
- mitogen-activated protein kinase kinase 3; Homo sapiens, Arabidopsis thaliana, Gossypium hirsutum [Demuth 2007, Cully 2010, Lee 2015, Wang 2016b, Wang 2016c]
- mitogen-activated protein kinase kinase 4; Leishmania mexicana, Homo sapiens, Drosophila melanogaster, Mus musculus, Rattus norvegicus, Xenopus laevis, Oryza sativa Japonica Group [Kuhn 2005, Cunningham 2006, Whitmarsh 2007, Matsumoto 2012, Wang 2012, Geng 2015, Duan 2014]
- mitogen-activated protein kinase kinase 5; Arabidopsis thaliana [Xing 2015]
- mitogen-activated protein kinase kinase 6; Homo sapiens [Cully 2010]
- mitogen-activated protein kinase kinase 7; Mus musculus [Wang 2012]
- mitogen-activated protein kinase kinase 7gamma1; Homo sapiens [Michael 2006]
- mitogen-activated protein kinase kinase 9; Zea mays [Chang 2017]
- mitogen-activated protein kinase kinase homologue; Leishmania mexicana [Kuhn 2005]
- mitogen-activated protein kinase kinase kinase 1; Rattus norvegicus [Xu 1996]
- mitogen-activated protein kinase kinase kinase 11; Mus musculus [Gibbs 2007]
- mitogen-activated protein kinase kinase kinase 2; Mus musculus, Homo sapiens [Blank 1996, Cheng 2000]
- mitogen-activated protein kinase kinase kinase 3; Mus musculus, Homo sapiens [Blank 1996, Ellinger-Ziegelbauer 1997]
- mitogen-activated protein kinase kinase kinase 4; Homo sapiens [Nagase 1996, Takekawa 1997]
- mitogen-activated protein kinase kinase kinase 5; Mus musculus, Homo sapiens [Tobiume 1997, Chang 1998, Ichijo 1997, Wang 1996]
- mitogen-activated protein kinase kinase type 2; Gallus gallus [Wang 1997]
- mitogen-activated protein kinase kinase-1; Homo sapiens [Ross 2007]
- mitogen-activated protein kinase kinase-4; Mus musculus [Xia 2007]
- mitogen-activated protein kinase kinase/extracellular signalregulated kinase; Mus musculus [Hsu 2007]
- mitogen-activated protein kinase/ERK kinase kinase 3; Homo sapiens [Ellinger-Ziegelbauer 1997]
- mitogen-activated protein kinase/extracellular signal-regulated kinase kinase 1; Homo sapiens [Ripple 2013]
- mitogen-activated protein kinase/extracellular signal-regulated kinase kinase 2; Homo sapiens [Ripple 2013]
- mitogen-activated protein/ERK kinase kinase; Mus musculus [Blank 1996]
- MKK; Homo sapiens, Zea mays [Ding 2008, Cai 2014]
- MKK homologue; Leishmania mexicana [Kuhn 2005]
- MKK1; Homo sapiens, Arabidopsis thaliana, Trypanosoma brucei brucei [Seger 1992, Qiu 2008, Jensen 2011]
- MKK10; Zea mays [Chang 2017]
- MKK2; Rattus norvegicus, Arabidopsis thaliana [Otsu 1993, Wu 1993a, Qiu 2008]
- MKK3; Homo sapiens, Arabidopsis thaliana, Hordeum vulgare, Rattus norvegicus [Demuth 2007, Doczi 2007, Cully 2010, Lee 2015, Wang 2016b, Nakamura 2016, BRENDA reference 761466]
- MKK4; Homo sapiens, Drosophila melanogaster, Mus musculus, Rattus norvegicus, Xenopus laevis, Arabidopsis thaliana [Su 1998, Cunningham 2006, Whitmarsh 2007, Wang 2012, Geng 2015, Lampard 2014]
- MKK4/SEK1; Mus musculus [Xia 2007]
- MKK5; Trypanosoma brucei brucei, Arabidopsis thaliana, Trypanosoma brucei [Jensen 2011, Xing 2015, Lampard 2014, Kugeratski 2018]
- MKK6; Homo sapiens, Salmo salar [Han 1996, Stein 1996, Hansen 2008, Cully 2010, Zheng 2012]
- MKK7; Homo sapiens, Rattus norvegicus, Mus musculus, Arabidopsis thaliana [Foltz 1998, Whitmarsh 2007, Wang 2012, Uchida 2012, Lampard 2014, Gibson 2019]
- MKK7gamma1; Homo sapiens [Michael 2006]
- MKK9; Arabidopsis thaliana [Lampard 2014, Luo 2017]
- OsMKK1; Oryza sativa Indica Group [Wankhede 2013]
- OsMKK10-2; Oryza sativa Indica Group [Wankhede 2013]
- OsMKK3; Oryza sativa Indica Group [Wankhede 2013]
- OsMKK4; Oryza sativa Japonica Group, Oryza sativa Indica Group [Duan 2014, Wankhede 2013]
- OsMKK6; Oryza sativa Indica Group [Kumar 2014, Wankhede 2013, Kumar 2013]
- p120cdc7 protein kinase; Schizosaccharomyces pombe [Fankhauser 1994]
- p21cdc42/rac1 binding protein; Rattus norvegicus [Teo 1995]
- PBS; Pyrenophora graminea [Liang 2019]
- PBS2; Colletotrichum gloeosporioides [Lin 2018]
- Pfnek3; Plasmodium falciparum [Low 2012]
- PK4; Leishmania mexicana [Kuhn 2005]
- polymyxin B resistance protein kinase; Saccharomyces cerevisiae [Brewster 1993, Boguslawski 1987, Cziepluch 1996, Maeda 1995]
- protein kinase byr1; Schizosaccharomyces pombe [Wood 2002, Nadin-Davis 1988]
- protein kinase wis1; Schizosaccharomyces pombe [Wood 2002, Warbrick 1991]
- PTK2; Saccharomyces cerevisiae [Zhu 2000]
- SAPK/ERK kinase-1; Mus musculus [Sanchez 1994]
- SAPKK3; Homo sapiens [Cuenda 1996]
- SEK1; Homo sapiens [Geng 2015]
- serine/threonine protein kinase STE7; Saccharomyces cerevisiae [Cairns 1992, Delaveau 1996, Teague 1986, Zheng 1994]
- serine/threonine protein kinase STE7 homolog; Candida albicans [Clark 1995, Singh 1997]
- serine/threonine-protein kinase PAK 2; Rattus norvegicus [Teo 1995]
- serine/threonine-protein kinase PAK 7; Homo sapiens [Nagase 1999]
- Sip2; Lotus japonicus [Chen 2012]
- SMG1; Oryza sativa Japonica Group [Duan 2014]
- stress kinase mitogen-activated protein kinase kinase 7; Homo sapiens, Mus musculus [Uchida 2012]
- stress-activate protein kinase/extracellular signal-regulated protein kinase kinase-1; Mus musculus [Whitmarsh 2007]
- Tb10.70.1800; Trypanosoma brucei [Kugeratski 2018]
- Tb927.10.5270; Trypanosoma brucei brucei, Trypanosoma brucei [Jensen 2011, Kugeratski 2018]
- Tb927.3.4860; Trypanosoma brucei brucei [Jensen 2011]
- TUB4; Saccharomyces cerevisiae [Zhu 2000]
- VdPbs2; Verticillium dahliae [Tian 2016]
- wis1 protein kinase; Schizosaccharomyces pombe [Warbrick 1991]
- XMEK2; Xenopus laevis [Whitmarsh 2007]
- ZmMKK1; Zea mays [Cai 2014]

References:
[Hunter 1995] Hunter, T. Protein kinases and phosphatases: the yin and yang of protein phosphorylation and signaling (1995), Cell, 80, 225-236.
[Wood 2002] Wood, V.; Gwilliam, R.; Rajandream, M.A.; Lyne, M.; Lyne, R.; et al. The genome sequence of Schizosaccharomyces pombe (2002), Nature, 415, 871-880.
[Brewster 1993] Brewster, J.L.; de Valoir, T.; Dwyer, N.D.; Winter, E.; Gustin, M.C. An osmosensing signal transduction pathway in yeast (1993), Science, 259, 1760-1763.
[Zhou 1995] Zhou, G.; Bao, Z.Q.; Dixon, J.E. Components of a new human protein kinase signal transduction pathway (1995), J. Biol. Chem., 270, 12665-12669.
[Foltz 1998] Foltz, I.N.; Gerl, R.E.; Wieler, J.S.; Luckach, M.; Salmon, R.A.; Schrader, J.W. Human mitogen-activated protein kinase kinase 7 (MKK7) is a highly conserved c-Jun N-terminal kinase/stress-activated protein kinase (JNK/SAPK) activated by environmental stresses and physiological stimuli (1998), J. Biol. Chem., 273, 9344-9351.
[Tobiume 1997] Tobiume, K.; Inage, T.; Takeda, K.; Enomoto, S.; Miyazono, K.; Ichijo, H. Molecular cloning and characterization of the mouse apoptosis signal-regulating kinase 1 (1997), Biochem. Biophys. Res. Commun., 239, 905-910.
[Cairns 1992] Cairns, B.R.; Ramer, S.W.; Kornberg, R.D. Order of action of components in the yeast pheromone response pathway revealed with a dominant allele of the STE11 kinase and the multiple phosphorylation of the STE7 kinase (1992), Genes Dev., 6, 1305-1318.
[Delaveau 1996] Delaveau, T.; Blugeon, C.; Jacq, C.; Perea, J. Analysis of a 23 kb region on the left arm of yeast chromosome IV (1996), Yeast, 12, 1587-1592.
[Teague 1986] Teague, M.A.; Chaleff, D.T.; Errede, B. Nucleotide sequence of the yeast regulatory gene STE7 predicts a protein homologous to protein kinases (1986), Proc. Natl. Acad. Sci. USA, 83, 7371-7375.
[Zheng 1994] Zheng, C.F.; Guan, K.L. Activation of MEK family kinases requires phosphorylation of two conserved Ser/Thr residues (1994), EMBO J., 13, 1123-1131.
[Boguslawski 1987] Boguslawski, G.; Polazzi, J.O. Complete nucleotide sequence of a gene conferring polymyxin B resistance on yeast: similarity of the predicted polypeptide to protein kinases (1987), Proc. Natl. Acad. Sci. USA, 84, 5848-5852.
[Cziepluch 1996] Cziepluch, C.; Kordes, E.; Pujol, A.; Jauniaux, J.C. Sequencing analysis of a 40.2 kb fragment of yeast chromosome X reveals 19 open reading frames including URA2 (5' end), TRK1, PBS2, SPT10, GCD14, RPE1, PHO86, NCA3, ASF1, CCT7, GZF3, two tRNA genes, three remnant delta elements and a Ty4 transposon (1996), Yeast, 12, 1471-1474.
[Maeda 1995] Maeda, T.; Takekawa, M.; Saito, H. Activation of yeast PBS2 MAPKK by MAPKKKs or by binding of an SH3-containing osmosensor (1995), Science, 269, 554-558.
[Nadin-Davis 1988] Nadin-Davis, S.A.; Nasim, A. A gene which encodes a predicted protein kinase can restore some functions of the ras gene in fission yeast (1988), EMBO J., 7, 985-993.
[Crews 1992b] Crews, C.M.; Erikson, R.L. Purification of a murine protein-tyrosine/threonine kinase that phosphorylates and activates the Erk-1 gene product: relationship to the fission yeast byr1 gene product (1992), Proc. Natl. Acad. Sci. USA, 89, 8205-8209.
[Warbrick 1991] Warbrick, E.; Fantes, P.A. The wis1 protein kinase is a dosage-dependent regulator of mitosis in Schizosaccharomyces pombe (1991), EMBO J., 10, 4291-4299.
[Otsu 1993] Otsu, M.; Terada, Y.; Okayama, H. Isolation of two members of the rat MAP kinase kinase gene family (1993), FEBS Lett., 320, 246-250.
[Wu 1993a] Wu, J.; Harrison, J.K.; Dent, P.; Lynch, K.R.; Weber, M.J.; Sturgill, T.W. Identification and characterization of a new mammalian mitogen-activated protein kinase kinase, MKK2 (1993), Mol. Cell. Biol., 13, 4539-4548.
[Fankhauser 1994] Fankhauser, C.; Simanis, V. The cdc7 protein kinase is a dosage dependent regulator of septum formation in fission yeast (1994), EMBO J., 13, 3011-3019.
[Su 1998] Su, G.H.; Hilgers, W.; Shekher, M.C.; Tang, D.J.; Yeo, C.J.; Hruban, R.H.; Kern, S.E. Alterations in pancreatic, biliary, and breast carcinomas support MKK4 as a genetically targeted tumor suppressor gene (1998), Cancer Res., 58, 2339-2342.
[Clark 1995] Clark, K.L.; Feldmann, P.J.; Dignard, D.; Larocque, R.; Brown, A.J.; Lee, M.G.; Thomas, D.Y.; Whiteway, M. Constitutive activation of the Saccharomyces cerevisiae mating response pathway by a MAP kinase kinase from Candida albicans (1995), Mol. Gen. Genet., 249, 609-621.
[Singh 1997] Singh, P.; Ghosh, S.; Datta, A. A novel MAP-kinase kinase from Candida albicans (1997), Gene, 190, 99-104.
[Sanchez 1994] Sanchez, I.; Hughes, R.T.; Mayer, B.J.; Yee, K.; Woodgett, J.R.; Avruch, J.; Kyriakis, J.M.; Zon, L.I. Role of SAPK/ERK kinase-1 in the stress-activated pathway regulating transcription factor c-Jun (1994), Nature, 372, 794-798.
[Cuenda 1996] Cuenda, A.; Alonso, G.; Morrice, N.; Jones, M.; Meier, R.; Cohen, P.; Nebreda, A.R. Purification and cDNA cloning of SAPKK3, the major activator of RK/p38 in stress- and cytokine-stimulated monocytes and epithelial cells (1996), EMBO J., 15, 4156-4164.
[Han 1996] Han, J.; Lee, J.D.; Jiang, Y.; Li, Z.; Feng, L.; Ulevitch, R.J. Characterization of the structure and function of a novel MAP kinase kinase (MKK6) (1996), J. Biol. Chem., 271, 2886-2891.
[Stein 1996] Stein, B.; Brady, H.; Yang, M.X.; Young, D.B.; Barbosa, M.S. Cloning and characterization of MEK6, a novel member of the mitogen-activated protein kinase kinase cascade (1996), J. Biol. Chem., 271, 11427-11433.
[Seger 1992] Seger, R.; Seger, D.; Lozeman, F.J.; Ahn, N.G.; Graves, L.M.; Campbell, J.S.; Ericsson, L.; Harrylock, M.; Jensen, A.M.; Krebs, E.G. Human T-cell mitogen-activated protein kinase kinases are related to yeast signal transduction kinases (1992), J. Biol. Chem., 267, 25628-25631.
[Wu 1995] Wu, Y.; Han, M.; Guan, K.L. MEK-2, a Caenorhabditis elegans MAP kinase kinase, functions in Ras-mediated vulval induction and other developmental events (1995), Genes Dev., 9, 742-755.
[Blank 1996] Blank, J.L.; Gerwins, P.; Elliott, E.M.; Sather, S.; Johnson, G.L. Molecular cloning of mitogen-activated protein/ERK kinase kinases (MEKK) 2 and 3. Regulation of sequential phosphorylation pathways involving mitogen-activated protein kinase and c-Jun kinase (1996), J. Biol. Chem., 271, 5361-5368.
[English 1995] English, J.M.; Vanderbilt, C.A.; Xu, S.; Marcus, S.; Cobb, M.H. Isolation of MEK5 and differential expression of alternatively spliced forms (1995), J. Biol. Chem., 270, 28897-28902.
[Xu 1996] Xu, S.; Robbins, D.J.; Christerson, L.B.; English, J.M.; Vanderbilt, C.A.; Cobb, M.H. Cloning of rat MEK kinase 1 cDNA reveals an endogenous membrane-associated 195-kDa protein with a large regulatory domain (1996), Proc. Natl. Acad. Sci. USA, 93, 5291-5295.
[Brott 1993] Brott, B.K.; Alessandrini, A.; Largaespada, D.A.; Copeland, N.G.; Jenkins, N.A.; Crews, C.M.; Erikson, R.L. MEK2 is a kinase related to MEK1 and is differentially expressed in murine tissues (1993), Cell Growth Differ., 4, 921-929.
[Pages 1994] Pages, G.; Brunet, A.; L'Allemain, G.; Pouyssegur, J. Constitutive mutant and putative regulatory serine phosphorylation site of mammalian MAP kinase kinase (MEK1) (1994), EMBO J., 13, 3003-3010.
[Teo 1995] Teo, M.; Manser, E.; Lim, L. Identification and molecular cloning of a p21cdc42/rac1-activated serine/threonine kinase that is rapidly activated by thrombin in platelets (1995), J. Biol. Chem., 270, 26690-26697.
[Wang 1997] Wang, H.; Meury, L.; Morais, R. Cloning and characterization of cDNAs encoding chicken mitogen-activated protein kinase kinase type 2, MEK2: downregulation of MEK2 in response to inhibition of mitochondrial DNA expression (1997), Biochemistry, 36, 15371-15380.
[Chang 1998] Chang, H.Y.; Nishitoh, H.; Yang, X.; Ichijo, H.; Baltimore, D. Activation of apoptosis signal-regulating kinase 1 (ASK1) by the adapter protein Daxx (1998), Science, 281, 1860-1863.
[Ichijo 1997] Ichijo, H.; Nishida, E.; Irie, K.; ten Dijke, P.; Saitoh, M.; Moriguchi, T.; Takagi, M.; Matsumoto, K.; Miyazono, K.; Gotoh, Y. Induction of apoptosis by ASK1, a mammalian MAPKKK that activates SAPK/JNK and p38 signaling pathways (1997), Science, 275, 90-94.
[Wang 1996] Wang, X.S.; Diener, K.; Jannuzzi, D.; Trollinger, D.; Tan, T.H.; Lichenstein, H.; Zukowski, M.; Yao, Z. Molecular cloning and characterization of a novel protein kinase with a catalytic domain homologous to mitogen-activated protein kinase kinase kinase (1996), J. Biol. Chem., 271, 31607-31611.
[Ellinger-Ziegelbauer 1997] Ellinger-Ziegelbauer, H.; Brown, K.; Kelly, K.; Siebenlist, U. Direct activation of the stress-activated protein kinase (SAPK) and extracellular signal-regulated protein kinase (ERK) pathways by an inducible mitogen-activated protein Kinase/ERK kinase kinase 3 (MEKK) derivative (1997), J. Biol. Chem., 272, 2668-2674.
[Nagase 1999] Nagase, T.; Ishikawa, K.; Kikuno, R.; Hirosawa, M.; Nomura, N.; Ohara, O. Prediction of the coding sequences of unidentified human genes. XV. The complete sequences of 100 new cDNA clones from brain which code for large proteins in vitro (1999), DNA Res., 6, 337-345.
[Cheng 2000] Cheng, J.; Yang, J.; Xia, Y.; Karin, M.; Su, B. Synergistic interaction of MEK kinase 2, c-Jun N-terminal kinase (JNK) kinase 2, and JNK1 results in efficient and specific JNK1 activation (2000), Mol. Cell. Biol., 20, 2334-2342.
[Nagase 1996] Nagase, T.; Seki, N.; Ishikawa, K.; Ohira, M.; Kawarabayasi, Y.; Ohara, O.; Tanaka, A.; Kotani, H.; Miyajima, N.; Nomura, N. Prediction of the coding sequences of unidentified human genes. VI. The coding sequences of 80 new genes (KIAA0201-KIAA0280) deduced by analysis of cDNA clones from cell line KG-1 and brain (1996), DNA Res., 3; 321-329, 341-354.
[Takekawa 1997] Takekawa, M.; Posas, F.; Saito, H. A human homolog of the yeast Ssk2/Ssk22 MAP kinase kinase kinases, MTK1, mediates stress-induced activation of the p38 and JNK pathways (1997), EMBO J., 16, 4973-4982.
[Zhu 2000] Zhu, H.; Klemic, J.F.; Chang, S.; Bertone, P.; Casamayor, A.; Klemic, K.G.; Smith, D.; Gerstein, M.; Reed, M.A.; Snyder, M. Analysis of yeast protein kinases using protein chips (2000), Nat. Genet., 26, 283-289.
[Jia 2005] Jia, Y.; Quinn, C.M.; Bump, N.J.; Clark, K.M.; Clabbers, A.; Hardman, J.; Gagnon, A.; Kamens, J.; Tomlinson, M.J.; Wishart, N.; Allen, H. Purification and kinetic characterization of recombinant human mitogen-activated protein kinase kinase kinase COT and the complexes with its cellular partner NF-kappa B1 p105 (2005), Arch. Biochem. Biophys., 441, 64-74.
[Gil 2003] Gil, C.; Chaib-Oukadour, I.; Aguilera, J. C-terminal fragment of tetanus toxin heavy chain activates Akt and MEK/ERK signalling pathways in a Trk receptor-dependent manner in cultured cortical neurons (2003), Biochem. J., 373, 613-620.
[Liang 2006] Liang, K.W.; Ting, C.T.; Yin, S.C.; Chen, Y.T.; Lin, S.J.; Liao, J.K.; Hsu, S.L. Berberine suppresses MEK/ERK-dependent Egr-1 signaling pathway and inhibits vascular smooth muscle cell regrowth after in vitro mechanical injury (2006), Biochem. Pharmacol., 71, 806-817.
[Calipel 2003] Calipel, A.; Lefevre, G.; Pouponnot, C.; Mouriaux, F.; Eychene, A.; Mascarelli, F. Mutation of B-Raf in human choroidal melanoma cells mediates cell proliferation and transformation through the MEK/ERK Pathway (2003), J. Biol. Chem., 278, 42409-42418.
[Wallace 2006] Wallace, E.M.; Lyssikatos, J.; Blake, J.F.; Seo, J.; Yang, H.W.; Yeh, T.C.; Perrier, M.; Jarski, H.; Marsh, V.; Poch, G.; Livingston, M.G.; Otten, J.; Hingorani, G.; Woessner, R.; Lee, P.; Winkler, J.; Koch, K. Potent and selective mitogen-activated protein kinase kinase (MEK) 1,2 inhibitors. 4-(4-Bromo-2-fluorophenylamino)-1-methylpyridin-2(1H)-ones (2006), J. Med. Chem., 49, 441-444.
[Atwal 2003] Atwal, J.K.; Singh, K.K.; Tessier-Lavigne, M.; Miller, F.D.; Kaplan, D.R. Semaphorin 3F antagonizes neurotrophin-induced phosphatidylinositol 3-kinase and mitogen-activated protein kinase kinase signaling: a mechanism for growth cone collapse (2003), J. Neurosci., 23, 7602-7609.
[Kuhn 2005] Kuhn, D.; Wiese, M. LmxPK4, a mitogen-activated protein kinase kinase homologue of Leishmania mexicana with a potential role in parasite differentiation (2005), Mol. Microbiol., 56, 1169-1182.
[Karim 2006] Karim, F.; Hu, H.J.; Adwanikar, H.; Kaplan, D.R.; Gereau, R.W.T. Impaired inflammatory pain and thermal hyperalgesia in mice expressing neuron-specific dominant negative mitogen activated protein kinase kinase (MEK) (2006), Mol. Pain, 2, 2.
[Tan 2004] Tan, X.; Tamori, Y.; Egami, H.; Ishikawa, S.; Kurizaki, T.; Takai, E.; Hirota, M.; Ogawa, M. Analysis of invasion-metastasis mechanism in pancreatic cancer: involvement of tight junction transmembrane protein occludin and MEK/ERK signal transduction pathway in cancer cell dissociation (2004), Oncol. Rep., 11, 993-998.
[Michael 2006] Michael, L.; Swantek, J.; Robinson, M.J. Cloning and expression of human mitogen-activated protein kinase kinase 7gamma1 (2006), Biochem. Biophys. Res. Commun., 341, 679-683.
[Gibbs 2007] Gibbs, G.M.; Bianco, D.M.; Jamsai, D.; Herlihy, A.; Ristevski, S.; Aitken, R.J.; Kretser, D.M.; OBryan, M.K. Cysteine-rich secretory protein 2 binds to mitogen-activated protein kinase kinase kinase 11 in mouse sperm (2007), Biol. Reprod., 77, 108-114.
[Hsu 2007] Hsu, C.L.; Kikuchi, K.; Kondo, M. Activation of mitogen-activated protein kinase kinase (MEK)/extracellular signal regulated kinase (ERK) signaling pathway is involved in myeloid lineage commitment (2007), Blood, 110, 1420-1428.
[Cunningham 2006] Cunningham, S.C.; Kamangar, F.; Kim, M.P.; Hammoud, S.; Haque, R.; Iacobuzio-Donahue, C.A.; Maitra, A.; Ashfaq, R.; Hustinx, S.; Heitmiller, R.E.; Choti, M.A.; Lillemoe, K.D.; Cameron, J.L.; Yeo, C.J.; Schulick, R.D.; Montgomery, E. Claudin-4, mitogen-activated protein kinase kinase 4, and stratifin are markers of gastric adenocarcinoma precursor lesions (2006), Cancer Epidemiol. Biomarkers Prev., 15, 281-287.
[Kojima 2007] Kojima, K.; Konopleva, M.; Samudio, I.J.; Ruvolo, V.; Andreeff, M. Mitogen-activated protein kinase kinase inhibition enhances nuclear proapoptotic function of p53 in acute myelogenous leukemia cells (2007), Cancer Res., 67, 3210-3219.
[Ross 2007] Ross, K.R.; Corey, D.A.; Dunn, J.M.; Kelley, T.J. SMAD3 expression is regulated by mitogen-activated protein kinase kinase-1 in epithelial and smooth muscle cells (2007), Cell. Signal., 19, 923-931.
[Lee 2006] Lee, S.D.; Chang, S.H.; Kuo, W.H.; Ying, T.H.; Kuo, W.W.; Li, P.C.; Hsu, H.H.; Lu, M.C.; Ting, H.; Huang, C.Y. Role of mitogen-activated protein kinase kinase in Porphyromonas gingivalis-induced myocardial cell hypertrophy and apoptosis (2006), Eur. J. Oral Sci., 114, 154-159.
[Xia 2007] Xia, D.; Srinivas, H.; Ahn, Y.H.; Sethi, G.; Sheng, X.; Yung, W.K.; Xia, Q.; Chiao, P.J.; Kim, H.; Brown, P.H.; Wistuba, I.I.; Aggarwal, B.B.; Kurie, J.M. Mitogen-activated protein kinase kinase-4 promotes cell survival by decreasing PTEN expression through an NF kappa B-dependent pathway (2007), J. Biol. Chem., 282, 3507-3519.
[Spicer 2007] Spicer, J.A.; Rewcastle, G.W.; Kaufman, M.D.; Black, S.L.; Plummer, M.S.; Denny, W.A.; Quin, J.; Shahripour, A.B.; Barrett, S.D.; Whitehead, C.E.; Milbank, J.B.; Ohren, J.F.; Gowan, R.C.; Omer, C.; Camp, H.S.; Esmaeil, N.; Moore, K.; Sebolt-Leopold, J.S.; Pryzbranowski, S.; Merriman, R.L.; Ortwine, D.F.; Warmus, 4-anilino-5-carboxamido-2-pyridone derivatives as noncompetitive inhibitors of mitogen-activated protein kinase kinase (2007), J. Med. Chem., 50, 5090-5102.
[Feinstein 2007] Feinstein, T.N.; Linstedt, A.D. Mitogen-activated protein kinase kinase 1-dependent Golgi unlinking occurs in G2 phase and promotes the G2/M cell cycle transition (2007), Mol. Biol. Cell, 18, 594-604.
[Demuth 2007] Demuth, T.; Reavie, L.B.; Rennert, J.L.; Nakada, M.; Nakada, S.; Hoelzinger, D.B.; Beaudry, C.E.; Henrichs, A.N.; Anderson, E.M.; Berens, M.E. MAP-ing glioma invasion: mitogen-activated protein kinase kinase 3 and p38 drive glioma invasion and progression and predict patient survival (2007), Mol. Cancer Ther., 6, 1212-1222.
[Whitmarsh 2007] Whitmarsh, A.J.; Davis, R.J. Role of mitogen-activated protein kinase kinase 4 in cancer (2007), Oncogene, 26, 3172-3184.
[Doczi 2007] Doczi, R.; Brader, G.; Pettko-Szandtner, A.; Rajh, I.; Djamei, A.; Pitzschke, A.; Teige, M.; Hirt, H. The Arabidopsis mitogen-activated protein kinase kinase MKK3 is upstream of group C mitogen-activated protein kinases and participates in pathogen signaling (2007), Plant Cell, 19, 3266-3279.
[Mokhtari 2008] Mokhtari, D.; Myers, J.W.; Welsh, N. The MAPK kinase kinase-1 is essential for stress-induced pancreatic islet cell death (2008), Endocrinology, 149, 3046-3053.
[Hansen 2008] Hansen, T.E.; Puntervoll, P.; Seternes, O.M.; J?rgensen, J.B. Atlantic salmon possess three mitogen activated protein kinase kinase 6 paralogs responding differently to stress (2008), FEBS J., 275, 4887-4902.
[Chen 2008] Chen, Y.C.; Huang, S.H.; Wang, S.M. Adenosine-stimulated adrenal steroidogenesis involves the adenosine A2A and A2B receptors and the Janus kinase 2-mitogen-activated protein kinase kinase-extracellular signal-regulated kinase signaling pathway (2008), Int. J. Biochem. Cell Biol., 40, 2815-2825.
[Kang 2008] Kang, N.J.; Lee, K.W.; Lee, D.E.; Rogozin, E.A.; Bode, A.M.; Lee, H.J.; Dong, Z. Cocoa procyanidins suppress transformation by inhibiting mitogen-activated protein kinase kinase (2008), J. Biol. Chem., 283, 20664-20673.
[Xia 2008] Xia, Y.; Wang, C.Z.; Liu, J.; Anastasio, N.C.; Johnson, K.M. Lithium protection of phencyclidine-induced neurotoxicity in developing brain: the role of phosphatidylinositol-3 kinase/Akt and mitogen-activated protein kinase kinase/extracellular signal-regulated kinase signaling pathways (2008), J. Pharmacol. Exp. Ther., 326, 838-848.
[Ding 2008] Ding, Y.; Boguslawski, E.A.; Berghuis, B.D.; Young, J.J.; Zhang, Z.; Hardy, K.; Furge, K.; Kort, E.; Frankel, A.E.; Hay, R.V.; Resau, J.H.; Duesbery, N.S. Mitogen-activated protein kinase kinase signaling promotes growth and vascularization of fibrosarcoma (2008), Mol. Cancer Ther., 7, 648-658.
[Grund 2008] Grund, E.M.; Kagan, D.; Tran, C.A.; Zeitvogel, A.; Starzinski-Powitz, A.; Nataraja, S.; Palmer, S.S. Tumor necrosis factor-alpha regulates inflammatory and mesenchymal responses via mitogen-activated protein kinase kinase, p38, and nuclear factor kappaB in human endometriotic epithelial cells (2008), Mol. Pharmacol., 73, 1394-1404.
[Qiu 2008] Qiu, J.L.; Zhou, L.; Yun, B.W.; Nielsen, H.B.; Fiil, B.K.; Petersen, K.; Mackinlay, J.; Loake, G.J.; Mundy, J.; Morris, P.C. Arabidopsis mitogen-activated protein kinase kinases MKK1 and MKK2 have overlapping functions in defense signaling mediated by MEKK1, MPK4, and MKS1 (2008), Plant Physiol., 148, 212-222.
[Maharjan 2010] Maharjan, S.; Serova, L.I.; Sabban, E.L. Membrane-initiated estradiol signaling increases tyrosine hydroxylase promoter activity with ERalpha in PC12 cells (2010), J. Neurochem., 112, 42-55.
[Cully 2010] Cully, M.; Genevet, A.; Warne, P.; Treins, C.; Liu, T.; Bastien, J.; Baum, B.; Tapon, N.; Leevers, S.J.; Downward, J. A role for p38 stress-activated protein kinase in regulation of cell growth via TORC1 (2010), Mol. Cell. Biol., 30, 481-495.
[Zheng 2012] Zheng, L.S.; Zhang, Y.Y.; Wu, J.W.; Wu, Z.; Zhang, Z.Y.; Wang, Z.X. A continuous spectrophotometric assay for mitogen-activated protein kinase kinases (2012), Anal. Biochem., 421, 191-197.
[Matsumoto 2012] Matsumoto, T.; Kinoshita, T.; Kirii, Y.; Tada, T.; Yamano, A. Crystal and solution structures disclose a putative transient state of mitogen-activated protein kinase kinase 4 (2012), Biochem. Biophys. Res. Commun., 425, 195-200.
[Borthakur 2016] Borthakur, G.; Popplewell, L.; Boyiadzis, M.; Foran, J.; Platzbecker, U.; Vey, N.; Walter, R.B.; Olin, R.; Raza, A.; Giagounidis, A.; Al-Kali, A.; Jabbour, E.; Kadia, T.; Garcia-Manero, G.; Bauman, J.W.; Wu, Y.; Liu, Y.; Schramek, D.; Cox, D.S.; Wissel, P.; Kantarjian, H. Activity of the oral mitogen-activated protein kinase kinase inhibitor trametinib in RAS-mutant relapsed or refractory myeloid malignancies (2016), Cancer, 122, 1871-1879.
[Low 2012] Low, H.; Chua, C.S.; Sim, T.-S. Plasmodium falciparum possesses a unique dual-specificity serine/threonine and tyrosine kinase, Pfnek3 (2012), Cell. Mol. Life Sci., 69, 1523-1535.
[Yari 2015] Yari, H.; Ganjalikhany, M.R.; Sadegh, H. In silico investigation of new binding pocket for mitogen activated kinase kinase (MEK): development of new promising inhibitors (2015), Comput. Biol. Chem., 59 Pt A, 185-198.
[Jensen 2011] Jensen, B.C.; Kifer, C.T.; Parsons, M. Trypanosoma brucei: two mitogen activated protein kinase kinases are dispensable for growth and virulence of the bloodstream form (2011), Exp. Parasitol., 128, 250-255.
[Chapman 2011] Chapman, M.S.; Miner, J.N. Novel mitogen-activated protein kinase kinase inhibitors (2011), Expert Opin. Investig. Drugs, 20, 209-220.
[Tian 2016] Tian, L.; Wang, Y.; Yu, J.; Xiong, D.; Zhao, H.; Tian, C. The mitogen-activated protein kinase kinase VdPbs2 of Verticillium dahliae regulates microsclerotia formation, stress response, and plant infection (2016), Front. Microbiol., 7, 1532.
[Yan 2010] Yan, L.; Yang, Q.; Sundin, G.W.; Li, H.; Ma, Z. The mitogen-activated protein kinase kinase BOS5 is involved in regulating vegetative differentiation and virulence in Botrytis cinerea (2010), Fungal Genet. Biol., 47, 753-760.
[Jo 2011] Jo, C.; Cho, S.J.; Jo, S.A. Mitogen-activated protein kinase kinase 1 (MEK1) stabilizes MyoD through direct phosphorylation at tyrosine 156 during myogenic differentiation (2011), J. Biol. Chem., 286, 18903-18913.
[Wang 2012] Wang, J.; Chen, L.; Ko, C.I.; Zhang, L.; Puga, A.; Xia, Y. Distinct signaling properties of mitogen-activated protein kinase kinases 4 (MKK4) and 7 (MKK7) in embryonic stem cell (ESC) differentiation (2012), J. Biol. Chem., 287, 2787-2797.
[Uchida 2012] Uchida, Y.; Osaki, T.; Yamasaki, T.; Shimomura, T.; Hata, S.; Horikawa, K.; Shibata, S.; Todo, T.; Hirayama, J.; Nishina, H. Involvement of stress kinase mitogen-activated protein kinase kinase 7 in regulation of mammalian circadian clock (2012), J. Biol. Chem., 287, 8318-8326.
[Ripple 2013] Ripple, M.; Kim, N.; Springett, R. Acute mitochondrial inhibition by mitogen-activated protein kinase/extracellular signal-regulated kinase kinase (MEK) 1/2 inhibitors regulates proliferation (2013), J. Biol. Chem., 288, 2933-2940.
[Xing 2015] Xing, Y.; Chen, W.H.; Jia, W.; Zhang, J. Mitogen-activated protein kinase kinase 5 (MKK5)-mediated signalling cascade regulates expression of iron superoxide dismutase gene in Arabidopsis under salinity stress (2015), J. Exp. Bot., 66, 5971-5981.
[Cai 2014] Cai, G.; Wang, G.; Wang, L.; Liu, Y.; Pan, J.; Li, D. A maize mitogen-activated protein kinase kinase, ZmMKK1, positively regulated the salt and drought tolerance in transgenic Arabidopsis (2014), J. Plant Physiol., 171, 1003-1016.
[Wang 2016a] Wang, J.; Chen, S.; Liao, Y.; Zhang, E.; Feng, S.; Yu, S.; Li, L.F.; He, W.R.; Li, Y.; Luo, Y.; Sun, Y.; Zhou, M.; Wang, X.; Munir, M.; Li, S.; Qiu, H.J. Mitogen-activated protein kinase kinase 2 (MEK2), a novel E2-interacting protein, promotes the growth of classical swine fever virus via attenuation of the JAK-STAT signaling pathway (2016), J. Virol., 90, 10271-10283.
[Geng 2015] Geng, P.; Ou, J.; Xie, G.; Li, J.; Zhao, X.; Xiang, L.; Liao, Y.; Wang, N.; Liang, H. Mitogen-activated protein kinase kinase 4 gene polymorphism and cancer risk (2015), Medicine (Baltimore), 94, e0938.
[Lee 2015] Lee, H. Mitogen-activated protein kinase kinase 3 is required for regulation during dark-light transition (2015), Mol. Cells, 38, 651-656.
[Wang 2016b] Wang, L.; Chen, C.; Feng, S.; Lei, P.; Tian, J. Mitogen-activated protein kinase kinase 3 induces cell cycle arrest via p38 activation mediated Bmi-1 downregulation in hepatocellular carcinoma (2016), Mol. Med. Rep., 13, 243-248.
[Moretti 2014] Moretti, M.; Rossi, M.; Ciuffo, M.; Turina, M. Functional characterization of the three mitogen-activated protein kinase kinases (MAP2Ks) present in the Cryphonectria parasitica genome reveals the necessity of Cpkk1 and Cpkk2, but not Cpkk3, for pathogenesis on chestnut (Castanea spp.) (2014), Mol. Plant Pathol., 15, 500-512.
[Wang 2016c] Wang, C.; Lu, W.; He, X.; Wang, F.; Zhou, Y.; Guo, X.; Guo, X. The cotton mitogen-activated protein kinase kinase 3 functions in drought tolerance by regulating stomatal responses and root growth (2016), Plant Cell Physiol., 57, 1629-1642.
[Chen 2012] Chen, T.; Zhu, H.; Ke, D.; Cai, K.; Wang, C.; Gou, H.; Hong, Z.; Zhang, Z. A MAP kinase kinase interacts with SymRK and regulates nodule organogenesis in Lotus japonicus (2012), Plant Cell, 24, 823-838.
[Lampard 2014] Lampard, G.R.; Wengier, D.L.; Bergmann, D.C. Manipulation of mitogen-activated protein kinase kinase signaling in the Arabidopsis stomatal lineage reveals motifs that contribute to protein localization and signaling specificity (2014), Plant Cell, 26, 3358-3371.
[Duan 2014] Duan, P.; Rao, Y.; Zeng, D.; Yang, Y.; Xu, R.; Zhang, B.; Dong, G.; Qian, Q.; Li, Y. SMALL GRAIN 1, which encodes a mitogen-activated protein kinase kinase 4, influences grain size in rice (2014), Plant J., 77, 547-557.
[Kumar 2014] Kumar, K.; Sinha, A.K. Genome-wide transcriptome modulation in rice transgenic lines expressing engineered mitogen activated protein kinase kinase 6 (2014), Plant Signal. Behav., 9, e28502.
[Wankhede 2013] Wankhede, D.P.; Misra, M.; Singh, P.; Sinha, A.K. Rice mitogen activated protein kinase kinase and mitogen activated protein kinase interaction network revealed by in-silico docking and yeast two-hybrid approaches (2013), PLoS ONE, 8, e65011.
[Kumar 2013] Kumar, K.; Sinha, A.K. Overexpression of constitutively active mitogen activated protein kinase kinase 6 enhances tolerance to salt stress in rice (2013), Rice (N.Y.), 6, 25.
[Luo 2017] Luo, J.; Wang, X.; Feng, L.; Li, Y.; He, J.X. The mitogen-activated protein kinase kinase 9 (MKK9) modulates nitrogen acquisition and anthocyanin accumulation under nitrogen-limiting condition in Arabidopsis (2017), Biochem. Biophys. Res. Commun., 487, 539-544 .
[Tang 2020] Tang, Z.; Cao, X.; Zhang, Y.; Jiang, J.; Qiao, D.; Xu, H.; Cao, Y. Two splice variants of the DsMEK1 mitogen-activated protein kinase kinase (MAPKK) are involved in salt stress regulation in Dunaliella salina in different ways (2020), Biotechnol. Biofuels, 13, 147 .
[Nakamura 2016] Nakamura, S.; Pourkheirandish, M.; Morishige, H.; Kubo, Y.; Nakamura, M.; Ichimura, K.; Seo, S.; Kanamori, H.; Wu, J.; Ando, T.; Hensel, G.; Sameri, M.; Stein, N.; Sato, K.; Matsumoto, T.; Yano, M.; Komatsuda, T. Mitogen-activated protein kinase kinase 3 regulates seed dormancy in barley (2016), Curr. Biol., 26, 775-781 .
[Lin 2018] Lin, C.; Huang, G.; Zheng, F.; Miao, W. Functional characterization of CgPBS2, a MAP kinase kinase in Colletotrichum gloeosporioides, using osmotic stress sensitivity as a selection marker (2018), Eur. J. Plant Pathol., 152, 801-813 .
[Liang 2019] Liang, Q.; Li, B.; Wang, J.; Ren, P.; Yao, L.; Meng, Y.; Si, E.; Shang, X.; Wang, H. PGPBS, a mitogen-activated protein kinase kinase, is required for vegetative differentiation, cell wall integrity, and pathogenicity of the barley leaf stripe fungus Pyrenophora graminea (2019), Gene, 696, 95-104 .
[Yang 2017] Yang, C.; Wang, R.; Gou, L.; Si, Y.; Guan, Q. Overexpression of Populus trichocarpa mitogen-activated protein kinase kinase4 enhances salt tolerance in tobacco (2017), Int. J. Mol. Sci., 18, 2090 .
[BRENDA reference 761466] BRENDA reference 761466 
[Kugeratski 2018] Kugeratski, F.G.; Batista, M.; Lima, C.V.P.; Neilson, L.J.; da Cunha, E.S.; de Godoy, L.M.; Zanivan, S.; Krieger, M.A.; Marchini, F.K. Mitogen-activated protein kinase kinase 5 regulates proliferation and biosynthetic processes in procyclic forms of Trypanosoma brucei (2018), J. Proteome Res., 17, 108-118 .
[Gibson 2019] Gibson, E.S.; Woolfrey, K.M.; Li, H.; Hogan, P.G.; Nemenoff, R.A.; Heasley, L.E.; DellAcqua, M.L. Subcellular localization and activity of the mitogen-activated protein kinase kinase 7 (MKK7) gamma isoform are regulated through binding to the phosphatase calcineurin (2019), Mol. Pharmacol., 95, 20-32 .
[Chang 2017] Chang, Y.; Yang, H.; Ren, D.; Li, Y. Activation of ZmMKK10, a maize mitogen-activated protein kinase kinase, induces ethylene-dependent cell death (2017), Plant Sci., 264, 129-137 .